Organism: Klebsiella variicola (strain 342) (Klebsiella pneumoniae)

Sub-pathway: protein N(6)-(lipoyl)lysine from octanoyl-[acyl-carrier-protein]
Step 1 of 2: Octanoyltransferase, gene lipB (KPK_3911), UniProt B5XZS4, EC 2.3.1.181
  octanoyl-[ACP] + L-lysyl-[protein] = N(6)-octanoyl-L-lysyl-[protein] + holo-[ACP] + H(+) [RHEA:17665]
  Location: Cytoplasm
  Evidence for the pathway: by sequence model
Step 2 of 2: Lipoyl synthase, gene lipA (KPK_3913), UniProt B5XZS6, EC 2.8.1.8
  [[Fe-S] cluster scaffold protein carrying a second [4Fe-4S](2+) cluster] + N(6)-octanoyl-L-lysyl-[protein] + 2 oxidized [2Fe-2S]-[ferredoxin] + 2 S-adenosyl-L-methionine + 4 H(+) = [[Fe-S] cluster scaffold protein] + N(6)-[(R)-dihydrolipoyl]-L-lysyl-[protein] + 4 Fe(3+) + 2 hydrogen sulfide + 2 5'-deoxyadenosine + 2 L-methionine + 2 reduced [2Fe-2S]-[ferredoxin] [RHEA:16585]
  Cofactors: [4Fe-4S] cluster
  Location: Cytoplasm
  Function: Catalyzes the radical-mediated insertion of two sulfur atoms into the C-6 and C-8 positions of the octanoyl moiety bound to the lipoyl domains of lipoate-dependent enzymes, thereby converting the octanoylated domains into lipoylated derivatives.
  Evidence for the pathway: by sequence model

Pathway: protein lipoylation via endogenous pathway (protein modification) in Klebsiella variicola (strain 342) (Klebsiella pneumoniae).
